# G-box regulon

Organism: Bacillus subtilis 168
Source: SubtiWiki

Repressed targets (16):
- nupG (BSU_39020), purine nucleoside transporter: termination
- xpt (BSU_22070), xanthine phosphoribosyltransferase: termination
- pbuX (BSU_22060), xanthine permease: termination
- purK (BSU_06430), phosphoribosylaminoimidazole carboxylase (ATP-dependent): termination
- purE (BSU_06420), phosphoribosylaminoimidazole carboxylase (ATP-dependent): termination
- purB (BSU_06440), adenylsuccinate lyase: termination
- purC (BSU_06450), phosphoribosylaminoimidazole succinocarboxamide synthase: termination
- purF (BSU_06490), glutamine phosphoribosyldiphosphate amidotransferase: termination
- purH (BSU_06520), phosphoribosylaminoimidazole carboxamide formyltransferaseand inosine-monophosphate cyclohydrolase: termination
- purN (BSU_06510), phosphoribosylglycinamide formyltransferase: termination
- purD (BSU_06530), phosphoribosylglycinamide synthetase: termination
- purM (BSU_06500), phosphoribosylaminoimidazole synthetase: termination
- purS (BSU_06460), phosphoribosylformylglycinamidine synthase: termination
- purL (BSU_06480), phosphoribosylformylglycinamidine synthase: termination
- purQ (BSU_06470), phosphoribosylformylglycinamidine synthase: termination
- pbuG (BSU_06370), hypoxanthin/ guanine permease: termination
